Pathway figure: Proteomics of Vitreous Humor of Patients with Exudative Age-Related Macular Degeneration
Paper: Proteomics of Vitreous Humor of Patients with Exudative Age-Related Macular Degeneration. Michael Janusz Koss, et al. PLoS One. 2014;9(5):e96895. PMC4020801, Figure 3
Possible Homo sapiens genes, matched automatically to the figure's text: TTR, DDN, ALB, RPY, SERPINA1, FGA, HRG, SERPINC1, PTGDS, GPX3

Caption: A. Gene ontology analysis shows proteins involved in fatty acid binding. platelet degranulation. serine protease inhibitor activity and hydrogen peroxide catabolic processes. B Interaction network of identified biomarker candidates involving 18 out of the 19 proteins. Proteins involved in inflammation. acute phase response (including cellular adhesion). signaling via lipid-mediated pathways (including transport) and activation of proteolytic cascades. as well as transcriptional activity are indicated. Red diamonds indicate proteins which are significant after correction for multiple testing. and grey ones are the remainder of the query set. Circles indicate gap-fillers which were added to connect proteins via protein-protein interactions. Direct association between the significant biomarker set are indicated by a bold line. and relate to immune response (immunoglobulin cluster). protease inhibitor activity. and an activation of the peroxisome proliferator-activated receptor signaling pathway/CDC42 signal transduction pathway. as suggested through APOA1 interactions. C. Kyoto encyclopedia of genes and genomes pathway analysis. Statistically relevant biomarker proteins were mapped onto KEGG pathway maps and showed an involvement of fibril formation and inhibition of fibrinolysis in the coagulation cascade and association with arachidonic acid metabolism.
